D-gluconate biosynthesis: steps and enzymes across species

Class: Carbohydrate acid metabolism. Curated in 1 organisms.

Sub-pathway: D-gluconate from D-glucono-1,5-lactone
Step 1 of 1:
- Gluconolactonase (EC 3.1.1.17), 1 protein: D-glucono-1,5-lactone + H2O = D-gluconate + H(+)
